Organism: Homo sapiens
EC: 2.3.1.85; 2.3.1.38; 2.3.1.39; 2.3.1.41; 1.1.1.100; 4.2.1.59; 1.3.1.39; 3.1.2.14

## Function
Fatty acid synthetase catalyzes the formation of long-chain fatty acids from acetyl-CoA, malonyl-CoA and NADPH. This multifunctional protein has 7 catalytic activities and an acyl carrier protein.

Enzyme or complex: Fatty acid synthase. Thioesterase Domain (Fatty acid synthase, FASN, UniProt P49327)